Pathway figure: Polyunsaturated fatty acids and dietary sources
Paper: Dietary Omega-3 PUFAs in Metabolic Disease Research: A Decade of Omics-Enabled Insights (2014–2024). Jing Li, et al. Nutrients. 2025 Jun;17(11). PMC12157617, F2
Automatic matches of the figure's words to Homo sapiens gene names (unchecked): PUM3, TIMP1, EDNRA, COL1A1, SH3PXD2A, CHIA

Caption: Polyunsaturated fatty acids and dietary sources. (a) Chemical structure and dietary sources; (b) general metabolic pathway for Omega-3 and Omega-6 PUFAs
